Rhesus blood group biosynthesis

Organism: Homo sapiens
Source: Reactome R-HSA-9037628; GO: peptide biosynthetic process (GO:0043043)

Part of: Blood group systems biosynthesis

The Rhesus (Rh) blood group system (including the Rh factor) is the second most important blood group system after the ABO blood group system. The Rh blood type was first discovered in 1937 by Karl Landsteiner and Alexander S. Wiener who named it after the rhesus macaque whose RBCs were used to generate the rabbit immune serum that first detected the human blood group system. Subsequent studies by them and Philip Levine and Rufus Stetson identified the antigen that induced this immunization as the "Rh factor" and also its association with hemolytic disease of the newborn (Levine & Stetson 1984, Landsteiner & Wiener 1941). Of the 50 defined Rh blood group antigens, five (D, C/c and E/e) are the major types expressed by the RHD and RHCE genes in the RH gene complex. Rh antigens are expressed on red cell (RBC) membranes in association with other membrane proteins and this whole complex interacts with the spectrin-based skeleton and contributes to the maintenance of the mechanical properties of the RBC membrane (Van Kim et al. 2006).
The RHD gene produces the D antigen, the most immunogenic Rh antigen. The term "Rh factor" refers only to the D antigen; Rh positive (Rh+) individuals have the D antigen on their RBC membranes whereas Rh negative (Rh-) individuals don't. Humans are not born with antibodies towards the D antigen in their blood, they have to be exposed to it (through blood transfusion or placental exposure during pregnancy) at some point in their lives before antibodies are made against it. Once exposed, however, Rh+ individuals remain sensitive for the rest of their lives. Importantly, if individuals are Rh+ and are exposed to Rh- blood, no immune response is mounted. Anti-D antibodies are only seen if an individual is lacking the D antigen (Rh-) and is exposed to Rh+ blood. The RHCE gene produces polypeptides with C/c and E/e antigens.
These polypeptides are the core components of their respective antigens but by themselves are devoid of the immunoreactivity which defines the Rh antigens. The remaining antigens are produced by partial deletion, recombination, mutation, or polymorphisms of one or both RHD and RHCE genes (Cartron 1999). Together, these antigens form the most complex and polymorphic blood group system based on the multitude of phenotypes that can be expressed on the RBC surface. The Fisher-Race system, the nomenclature used most commonly, uses the CDE system to depict the notation of Rh genotypes (Race 1948). The most common group of 3 genes inherited is CDe with ce (D negative) being the second most common. Rh genotyping is used in blood transfusion, paternity testing and to determine the risk of hemolytic disease of the newborn.
References, PMID: 19871137, 6366259, 15961204, 10895258, 18901349, 27599872

Steps (the source gives no order):

Step 1: RHD gene produces PALM-C-Rhesus D protein
The RHD gene encodes the blood group Rh(D) polypeptide (Rhesus D protein, D antigen) (Bloy et al. 1988, Saboori et al. 1988, Avent et al. 1988). It is present only on the erythrocyte membrane as a post-translationally-modified palmitoylated protein (de Vetten & Agre 1988, Hartel-Schenk & Agre 1992).
RHD gene [nucleolus] -> PALM-C-Rhesus D protein (RHD) [plasma membrane]
Where:
  PALM-C-Rhesus D protein (RHD): with S-palmitoyl-L-cysteine
References, PMID: 1544931, 3142870, 3135863, 3131772, 3146980

Step 2: RHCE gene produces Rhesus C or E proteins
The RHCE gene encodes the C/c and E/e proteins, presumably by alternative splicing of a pre messenger RNA (Bloy et al. 1998, Le Van Kim et al. 1992).
RHCE gene [nucleolus] -> RHCE [plasma membrane]
References, PMID: 1379850, 3135863

Members (2): RHCE, RHD